Type: peptide

Targets:
CCR1 [CCR1] (agonist, full agonist; pKi 7.4; human; PMID 12381680)
CCR5 [CCR5] (agonist, full agonist; pKi 7.2; human; PMID 16298345)

Ligand: CCL14